GP5: pathway-derived functional interactions
Reactome functional interaction network. Organism: Homo sapiens.

GP5 acts on [catalysis] F9.
GP5 is acted on by [catalysis] F12.
GP5 is functionally linked, without direction, to [catalysis, inhibition, same complex, shared input] F2.
GP5 is functionally linked, without direction, to [same complex, shared input] F11, FLNA, PIK3R1, YWHAZ.
GP5 is functionally linked, without direction, to [same complex] GP1BA, GP1BB, GP9.
GP5 is functionally linked, without direction, to [shared input] SRC.
GP5 is inhibited by (-) [inhibition, same complex, shared input] VWF.
GP5 is inhibited by (-) [inhibition] PROC, SERPINA5, SERPINC1, SERPIND1, SERPINE2.